NAPEPLD (Homo sapiens): relations recorded in HumanCyc
Pathway Commons derived these pairs by rule from the database's reactions. Any PMIDs belong to those reactions, and may not test the pair.

NAPEPLD catalyses a step that precedes the step catalysed by ALOX12 [PMID 16527816, 27245907]; ALOX15 [PMID 16527816, 27245907]; ALOX5 [PMID 16527816, 27245907]; CDS1 [PMID 9115637, 16527816]; CDS2 [PMID 9889000, 16527816]; FAAH [PMID 9122178, 9822713, 16527816]; FAAH2 [PMID 16527816, 17015445]; PCNA [PMID 9889000, 16527816]; PLPP1 [PMID 16527816]; PLPP2 [PMID 16527816]; PLPP3 [PMID 16527816]; PLPP4 [PMID 16527816, 17590538]; PLPPR2 [PMID 16527816]; PLPPR3 [PMID 16527816]; PLPPR4 [PMID 16527816]; PROKR2 [PMID 9889000, 16527816]; TMEM230 [PMID 9889000, 16527816].
NAPEPLD controls consumption of N-acylphosphatidylethanolamine [PMID 16527816].
NAPEPLD controls production of N-acylethanolamine [PMID 6308001, 16527816].